Organism: Homo sapiens

Regulation collected from pathway and interaction resources:
- FOXP3 (Forkhead box protein P3) regulates transcription of [this gene product] [HTRIdb; PMID 20554955]
- hsa-miR-155-5p targets the mRNA of [this gene product] [miRTarBase; PMID 20584899]

Intercellular roles and location: transmembrane, transmembrane predicted

Target: C3orf18
Identifier: Q9UK00
Protein name: Uncharacterized protein C3orf18